MNXR174739: monosaccharide-transporting ATPase

Reaction: alpha-D-fucose [side 1] + H(+) [side 1] + ADP [side 1] + phosphate [side 1] = alpha-D-fucose [side 2] + ATP [side 1] + H2O [side 1]
Mass and charge balanced. Transport between compartments.
Compounds:
- alpha-D-fucose (MNXM1364299; chebi:42564), C6H12O5, charge 0, SMILES C[C@H]1O[C@H](O)[C@H](O)[C@@H](O)[C@H]1O
- H(+) (MNXM1; mnx:PROTON), H, charge 1, SMILES [H+]
- ADP (MNXM40333; chebi:456216), C10H12N5O10P2, charge -3, SMILES NC1=NC=NC2=C1N=CN2[C@@H]1O[C@H](COP(=O)([O-])OP(=O)([O-])[O-])[C@@H](O)[C@H]1O
- phosphate (MNXM9; chebi:43474), HO4P, charge -2, SMILES [H]OP(=O)([O-])[O-]
- ATP (MNXM3; chebi:30616), C10H12N5O13P3, charge -4, SMILES NC1=NC=NC2=C1N=CN2[C@@H]1O[C@H](COP(=O)([O-])OP(=O)([O-])OP(=O)([O-])[O-])[C@@H](O)[C@H]1O
- H2O (WATER; mnx:WATER), H2O, charge 0, SMILES [H]O[H]
EC numbers: 3.6.3.17 (Transferred entry: 7.5.2.8)

The same reaction in each source database:
- ModelSEED rxn18417 (monosaccharide-transporting ATPase; 3.6.3.17-RXN.ce.metaexp.CPD-14019_CPD-14019; ATP phosphohydrolase (monosaccharide-importing)): H2O [inside] + ATP [inside] + alpha-D-fucopyranose [outside] = ADP [inside] + Phosphate [inside] + H+ [inside] + alpha-D-fucopyranose [inside]
